Left side:
- 3-methylbutanal: CHEBI:16638; formula C5H10O, charge 0; SMILES CC(C)CC=O
- NAD(+) [NAD(1−)]: CHEBI:57540; formula C21H26N7O14P2, charge -1; SMILES NC(=O)c1ccc[n+]([C@@H]2O[C@H](COP(=O)([O-])OP(=O)([O-])OC[C@H]3O[C@@H](n4cnc5c(N)ncnc54)[C@H](O)[C@@H]3O)[C@@H](O)[C@H]2O)c1
- H2O [water]: CHEBI:15377; formula H2O, charge 0; SMILES O
Right side:
- 3-methylbutanoate [isovalerate]: CHEBI:48942; formula C5H9O2, charge -1; SMILES CC(C)CC(=O)[O-]
- NADH [NADH(2−)]: CHEBI:57945; formula C21H27N7O14P2, charge -2; SMILES NC(=O)C1=CN([C@@H]2O[C@H](COP(=O)([O-])OP(=O)([O-])OC[C@H]3O[C@@H](n4cnc5c(N)ncnc54)[C@H](O)[C@@H]3O)[C@@H](O)[C@H]2O)C=CC1
- 2 x H(+) [hydron]: CHEBI:15378; formula H, charge 1; SMILES [H+]
Reaction SMILES (left to right): [H]C(=O)CC(C)C.NC(=O)C1=CC=C[N+]([C@@H]2O[C@H](COP(=O)([O-])OP(=O)([O-])OC[C@H]3O[C@@H](N4C=NC5=C4N=CN=C5N)[C@H](O)[C@@H]3O)[C@@H](O)[C@H]2O)=C1.[H]O[H]>>CC(C)CC(=O)[O-].NC(=O)C1=CN([C@@H]2O[C@H](COP(=O)([O-])OP(=O)([O-])OC[C@H]3O[C@@H](N4C=NC5=C4N=CN=C5N)[C@H](O)[C@@H]3O)[C@@H](O)[C@H]2O)C=CC1.[H+].[H+]
Status: approved, chemically balanced.

Enzymes curated in Swiss-Prot (1 proteins, 1 organisms):
- Escherichia coli (strain K12): puuC, Gamma-glutamyl-gamma-aminobutyraldehyde dehydrogenase (P23883; experimental; PMID:18668238)

Literature: PMID:18668238

These participants make up RHEA:76655: 3-methylbutanal + NAD(+) + H2O = 3-methylbutanoate + NADH + 2 H(+)
Gene Ontology function: GO:0004029 aldehyde dehydrogenase (NAD+) activity
Specific form of: an aldehyde + NAD(+) + H2O = a carboxylate + NADH + 2 H(+) (RHEA:16185)
